neopentalenolactone D (cpd23967) in ModelSEED biochemistry

formula C15H19O4, charge -1, mass 264.0; SMILES C[C@@H]1OC(=O)C[C@H]2C(C(=O)[O-])=CC3CC(C)(C)C[C@]312; InChIKey ZMLAXRVFMBEJIF-XNJYERNQSA-M

MetaCyc CPD-13623

Formed in:
- H2O [inside] + ATP [inside] + neopentalenolactone D [inside] => ADP [inside] + Phosphate [inside] + H+ [inside] + neopentalenolactone D [outside] (rxn18750, EC 3.6.3.44)
- NADPH + O2 + H+ + 1-deoxy-11-oxopentalenate => H2O + NADP + neopentalenolactone D (rxn23089, EC 1.14.13.-, 1.14.13.171)
Consumed in:
- O2 + 2-Oxoglutarate + neopentalenolactone D => H2O + CO2 + Succinate + neopentalenolactone E (rxn23090, EC 1.14.11.-, 1.14.20.-)